Relations of Homo sapiens RNA5-8SN1 in Comparative Toxicogenomics Database, through Pathway Commons

RNA5-8SN1 is affected by doxorubicin [PMID 29803840].